# S-adenosyl-L-methionine:3-hydroxy-5-methyl-1-naphthoate 3-O-methyltransferase
KEGG reaction R10962

Equation
S-Adenosyl-L-methionine + 3-Hydroxy-5-methyl-1-naphthoate <=> S-Adenosyl-L-homocysteine + 3-Methoxy-5-methyl-1-naphthoate

Compounds
* S-Adenosyl-L-methionine (C00019, C15H22N6O5S)
* S-Adenosyl-L-homocysteine (C00021, C14H20N6O5S)
* 3-Hydroxy-5-methyl-1-naphthoate (C20805, C12H10O3)
* 3-Methoxy-5-methyl-1-naphthoate (C20980, C13H12O3)

Substrate-product pairs
* S-Adenosyl-L-methionine / S-Adenosyl-L-homocysteine (RC00003)
* 3-Hydroxy-5-methyl-1-naphthoate / 3-Methoxy-5-methyl-1-naphthoate (RC00392)

Enzymes
* 3-hydroxy-5-methyl-1-naphthoate 3-O-methyltransferase (EC 2.1.1.302)
